Automatic matches of the figure's words to Homo sapiens gene names (unchecked): PORCN, GPI, GYPE, EEF1A2

Caption: Basal ganglia motor circuits in normal physiology and hyperkinetic movement disorders. (a) Basal ganglia circuits in normal condition showing direct and indirect-pathway projections from dopaminergic neurons of the substantia nigra pars compacta to the subthalamic nucleus, the globus pallidus internal segment, and the substantia nigra pars reticulata. (b) Overactivation of the direct pathway in dystonia, and (c) hypofunction of the indirect pathway in chorea ultimately lead to disinhibition of thalamocortical neurons and hyperkinesia. SNc, substantia nigra pars compacta; Gpe, globus pallidus external segment; STN, subthalamic nucleus; Gpi, globus pallidus internal segment; SNr, substantia nigra pars reticulata; PPN, pedunculopontine nucleus (brainstem)
Paper: Postsynaptic movement disorders: clinical phenotypes, genotypes, and disease mechanisms. Lucia Abela, et al. J Inherit Metab Dis. 2018;41(6):1077-1091. PMC6326993, F1
Pathway figure: Basal ganglia motor circuits in normal physiology and hyperkinetic movement disorders
